Regulon: PerR regulon
Organism: Bacteroides vulgatus ATCC 8482
Source: RegPrecise 3
Regulator type: Transcription factor
Regulation mode: repressor
Size: 12 genes in 7 operons
Method: comparative genomics reconstruction; positions are relative to the first gene's start codon
Biological process: Peroxide stress response; Oxidative stress response
Effector: Hydrogen peroxide
Regulator family: FUR
Regulator locus tag: BVU_2366
Regulog: PerR - Bacteroidaceae

Regulated operons:
- cydA-cydB. Site: TTCTTTGTAATTATTACAACTTT at -276 (score 5.9). Genes: cydA (BVU_2799): Cytochrome d ubiquinol oxidase subunit I (EC 1.10.3.-); cydB (BVU_2798): Cytochrome d ubiquinol oxidase subunit II (EC 1.10.3.-).
- ftn. Site: ATATTTGCAACAGTTACAATTTA at -40 (score 5.7). Genes: ftn (BVU_2754): Ferritin.
- ahpC-ahpF. Site: GCAAATGTAATAATTACAATTTA at -55 (score 6). Genes: ahpC (BVU_0847): Alkyl hydroperoxide reductase protein C (EC 1.6.4.-); ahpF (BVU_0846): Alkyl hydroperoxide reductase protein F (EC 1.6.4.-).
- tpx. Site: AAATTTGTTATCATTACAGTATC at -44 (score 5.7). Genes: tpx (BVU_3944): Thiol peroxidase, Tpx-type (EC 1.11.1.15).
- acn-icd-gltA. Site: AAAACTGTAATAATTATAAATGG at -19 (score 5.6). Genes: acn (BVU_1959): Aconitate hydratase (EC 4.2.1.3); icd (BVU_1960): Isocitrate dehydrogenase [NADP] (EC 1.1.1.42); gltA (BVU_1961): Citrate synthase (si) (EC 2.3.3.1).
- perR-rbr. Site: AAAATTGTAATAGTTACAAAAAG at -30 (score 6.1). Genes: perR (BVU_2366): Peroxide stress regulator PerR, Fur family; rbr (BVU_2367): Rubrerythrin.
- rbr2. Site: GTAATTGTAATAAATACAATTTT at -92 (score 6.4). Genes: rbr2 (BVU_1137): Rubrerythrin.
